Agtr2
Organism: Mus musculus
Protein name: Type-2 angiotensin II receptor

Receptors in cell-cell communication lists:
Gnai2 (Guanine nucleotide-binding protein G(i) subunit alpha-2): listed by Baccin 2020, OmniPath ligrecextra; most lists have ligand and receptor the other way round; membrane ligand; curators' verdict: not expressed; PMID 11055978, 8663053